Cellulose (part 9 of 17)
Mus musculus, Comparative Toxicogenomics Database, MeSH D002482

- [perfluorooctane sulfonic acid co-treated with Cellulose] results in increased expression of MAGED2 mRNA (PMID 36331819)
- [perfluorooctane sulfonic acid co-treated with Cellulose] results in decreased expression of MAGI3 mRNA (PMID 36331819)
- [perfluorooctane sulfonic acid co-treated with Cellulose] results in increased expression of MAGOH mRNA (PMID 36331819)
- [perfluorooctane sulfonic acid co-treated with Cellulose] results in decreased expression of MAML1 mRNA (PMID 36331819)
- [perfluorooctane sulfonic acid co-treated with Cellulose] results in decreased expression of MAN1A mRNA (PMID 36331819)
- [perfluorooctane sulfonic acid co-treated with Cellulose] results in decreased expression of MAN1A2 mRNA (PMID 36331819)
- [perfluorooctane sulfonic acid co-treated with Cellulose] results in increased expression of MAN2B2 mRNA (PMID 36331819)
- [perfluorooctane sulfonic acid co-treated with Cellulose] results in increased expression of MAN2C1 mRNA (PMID 36331819)
- [perfluorooctane sulfonic acid co-treated with Cellulose] results in decreased expression of MANF mRNA (PMID 36331819)
- [perfluorooctane sulfonic acid co-treated with Cellulose] results in increased expression of MAOA mRNA (PMID 36331819)
- [perfluorooctane sulfonic acid co-treated with Cellulose] results in increased expression of MAP1LC3B mRNA (PMID 36331819)
- [perfluorooctane sulfonic acid co-treated with Cellulose] results in decreased expression of MAP3K10 mRNA (PMID 36331819)
- [perfluorooctane sulfonic acid co-treated with Cellulose] results in decreased expression of MAP3K21 mRNA (PMID 36331819)
- [perfluorooctane sulfonic acid co-treated with Cellulose] results in decreased expression of MAP3K5 mRNA (PMID 36331819)
- [perfluorooctane sulfonic acid co-treated with Cellulose] results in decreased expression of MAP3K7 mRNA (PMID 36331819)
- [perfluorooctane sulfonic acid co-treated with Cellulose] results in increased expression of MAP4 mRNA (PMID 36331819)
- [perfluorooctane sulfonic acid co-treated with Cellulose] results in decreased expression of MAP4K2 mRNA (PMID 36331819)
- [perfluorooctane sulfonic acid co-treated with Cellulose] results in increased expression of MAP4K4 mRNA (PMID 36331819)
- [perfluorooctane sulfonic acid co-treated with Cellulose] results in decreased expression of MAPK1 mRNA (PMID 36331819)
- [perfluorooctane sulfonic acid co-treated with Cellulose] results in increased expression of MAPK13 mRNA (PMID 36331819)
- [perfluorooctane sulfonic acid co-treated with Cellulose] results in decreased expression of MAPK14 mRNA (PMID 36331819)
- [perfluorooctane sulfonic acid co-treated with Cellulose] results in increased expression of MAPK3 mRNA (PMID 36331819)
- [perfluorooctane sulfonic acid co-treated with Cellulose] results in increased expression of MAPK8 mRNA (PMID 36331819)
- [perfluorooctane sulfonic acid co-treated with Cellulose] results in decreased expression of MAPKAPK5 mRNA (PMID 36331819)
- [perfluorooctane sulfonic acid co-treated with Cellulose] results in increased expression of MAPRE3 mRNA (PMID 36331819)
- [perfluorooctane sulfonic acid co-treated with Cellulose] results in decreased expression of MARCHF6 mRNA (PMID 36331819)
- [perfluorooctane sulfonic acid co-treated with Cellulose] results in increased expression of MARCHF7 mRNA (PMID 36331819)
- [perfluorooctane sulfonic acid co-treated with Cellulose] results in decreased expression of MARCHF8 mRNA (PMID 36331819)
- [perfluorooctane sulfonic acid co-treated with Cellulose] results in decreased expression of MARF1 mRNA (PMID 36331819)
- [perfluorooctane sulfonic acid co-treated with Cellulose] results in decreased expression of MASP1 mRNA (PMID 36331819)
- [perfluorooctane sulfonic acid co-treated with Cellulose] results in decreased expression of MASP2 mRNA (PMID 36331819)
- [perfluorooctane sulfonic acid co-treated with Cellulose] results in increased expression of MAST2 mRNA (PMID 36331819)
- [perfluorooctane sulfonic acid co-treated with Cellulose] results in decreased expression of MAST3 mRNA (PMID 36331819)
- [perfluorooctane sulfonic acid co-treated with Cellulose] results in decreased expression of MAT1A mRNA (PMID 36331819)
- [perfluorooctane sulfonic acid co-treated with Cellulose] results in increased expression of MAT2A mRNA (PMID 36331819)
- [perfluorooctane sulfonic acid co-treated with Cellulose] results in increased expression of MAT2B mRNA (PMID 36331819)
- [perfluorooctane sulfonic acid co-treated with Cellulose] results in decreased expression of MAVS mRNA (PMID 36331819)
- [perfluorooctane sulfonic acid co-treated with Cellulose] results in decreased expression of MBL1 mRNA (PMID 36331819)
- [perfluorooctane sulfonic acid co-treated with Cellulose] results in decreased expression of MBL2 mRNA (PMID 36331819)
- [perfluorooctane sulfonic acid co-treated with Cellulose] results in increased expression of MBNL2 mRNA (PMID 36331819)
- [perfluorooctane sulfonic acid co-treated with Cellulose] results in decreased expression of MBTPS1 mRNA (PMID 36331819)
- [perfluorooctane sulfonic acid co-treated with Cellulose] results in decreased expression of MCC mRNA (PMID 36331819)
- [perfluorooctane sulfonic acid co-treated with Cellulose] results in increased expression of MCCC1 mRNA (PMID 36331819)
- [perfluorooctane sulfonic acid co-treated with Cellulose] results in increased expression of MCL1 mRNA (PMID 36331819)
- [perfluorooctane sulfonic acid co-treated with Cellulose] results in decreased expression of MCM10 mRNA (PMID 36331819)
- [perfluorooctane sulfonic acid co-treated with Cellulose] results in increased expression of MCM5 mRNA (PMID 36331819)
- [perfluorooctane sulfonic acid co-treated with Cellulose] results in increased expression of MCM6 mRNA (PMID 36331819)
- [perfluorooctane sulfonic acid co-treated with Cellulose] results in increased expression of MCPH1 mRNA (PMID 36331819)
- [perfluorooctane sulfonic acid co-treated with Cellulose] results in increased expression of MCRIP1 mRNA (PMID 36331819)
- [perfluorooctane sulfonic acid co-treated with Cellulose] results in increased expression of MCRIP2 mRNA (PMID 36331819)
- [perfluorooctane sulfonic acid co-treated with Cellulose] results in increased expression of MCU mRNA (PMID 36331819)
- [perfluorooctane sulfonic acid co-treated with Cellulose] results in increased expression of MDH1 mRNA (PMID 36331819)
- [perfluorooctane sulfonic acid co-treated with Cellulose] results in increased expression of MDH2 mRNA (PMID 36331819)
- [perfluorooctane sulfonic acid co-treated with Cellulose] results in increased expression of ME1 mRNA (PMID 36331819)
- [perfluorooctane sulfonic acid co-treated with Cellulose] results in decreased expression of MED12 mRNA (PMID 36331819)
- [perfluorooctane sulfonic acid co-treated with Cellulose] results in decreased expression of MED13L mRNA (PMID 36331819)
- [perfluorooctane sulfonic acid co-treated with Cellulose] results in increased expression of MED20 mRNA (PMID 36331819)
- [perfluorooctane sulfonic acid co-treated with Cellulose] results in increased expression of MED21 mRNA (PMID 36331819)
- [perfluorooctane sulfonic acid co-treated with Cellulose] results in decreased expression of MED28 mRNA (PMID 36331819)
- [perfluorooctane sulfonic acid co-treated with Cellulose] results in decreased expression of MEF2D mRNA (PMID 36331819)
- [perfluorooctane sulfonic acid co-treated with Cellulose] results in increased expression of MEIG1 mRNA (PMID 36331819)
- [perfluorooctane sulfonic acid co-treated with Cellulose] results in decreased expression of MEIOC mRNA (PMID 36331819)
- [perfluorooctane sulfonic acid co-treated with Cellulose] results in increased expression of MELTF mRNA (PMID 36331819)
- [perfluorooctane sulfonic acid co-treated with Cellulose] results in decreased expression of MET mRNA (PMID 36331819)
- [perfluorooctane sulfonic acid co-treated with Cellulose] results in increased expression of METAP1D mRNA (PMID 36331819)
- [perfluorooctane sulfonic acid co-treated with Cellulose] results in increased expression of METTL15 mRNA (PMID 36331819)
- [perfluorooctane sulfonic acid co-treated with Cellulose] results in increased expression of METTL16 mRNA (PMID 36331819)
- [perfluorooctane sulfonic acid co-treated with Cellulose] results in decreased expression of METTL23 mRNA (PMID 36331819)
- [perfluorooctane sulfonic acid co-treated with Cellulose] results in increased expression of METTL27 mRNA (PMID 36331819)
- [perfluorooctane sulfonic acid co-treated with Cellulose] results in increased expression of METTL9 mRNA (PMID 36331819)
- [perfluorooctane sulfonic acid co-treated with Cellulose] results in increased expression of MFAP1B mRNA (PMID 36331819)
- [perfluorooctane sulfonic acid co-treated with Cellulose] results in increased expression of MFAP2 mRNA (PMID 36331819)
- [perfluorooctane sulfonic acid co-treated with Cellulose] results in increased expression of MFGE8 mRNA (PMID 36331819)
- [perfluorooctane sulfonic acid co-treated with Cellulose] results in decreased expression of MFHAS1 mRNA (PMID 36331819)
- [perfluorooctane sulfonic acid co-treated with Cellulose] results in decreased expression of MFSD2A mRNA (PMID 36331819)
- [perfluorooctane sulfonic acid co-treated with Cellulose] results in decreased expression of MFSD4B1 mRNA (PMID 36331819)
- [perfluorooctane sulfonic acid co-treated with Cellulose] results in decreased expression of MFSD6 mRNA (PMID 36331819)
- [perfluorooctane sulfonic acid co-treated with Cellulose] results in decreased expression of MFSD8 mRNA (PMID 36331819)
- [perfluorooctane sulfonic acid co-treated with Cellulose] results in decreased expression of MGAT1 mRNA (PMID 36331819)
- [perfluorooctane sulfonic acid co-treated with Cellulose] results in increased expression of MGAT4B mRNA (PMID 36331819)
- [perfluorooctane sulfonic acid co-treated with Cellulose] results in decreased expression of MGLL mRNA (PMID 36331819)
- [perfluorooctane sulfonic acid co-treated with Cellulose] results in increased expression of MGMT mRNA (PMID 36331819)
- [perfluorooctane sulfonic acid co-treated with Cellulose] results in increased expression of MGST3 mRNA (PMID 36331819)
- [perfluorooctane sulfonic acid co-treated with Cellulose] results in decreased expression of MIA2 mRNA (PMID 36331819)
- [perfluorooctane sulfonic acid co-treated with Cellulose] results in increased expression of MIA3 mRNA (PMID 36331819)
- [perfluorooctane sulfonic acid co-treated with Cellulose] results in decreased expression of MIB1 mRNA (PMID 36331819)
- [perfluorooctane sulfonic acid co-treated with Cellulose] results in decreased expression of MICAL2 mRNA (PMID 36331819)
- [perfluorooctane sulfonic acid co-treated with Cellulose] results in decreased expression of MICAL3 mRNA (PMID 36331819)
- [perfluorooctane sulfonic acid co-treated with Cellulose] results in increased expression of MICU2 mRNA (PMID 36331819)
- [perfluorooctane sulfonic acid co-treated with Cellulose] results in increased expression of MID2 mRNA (PMID 36331819)
- [perfluorooctane sulfonic acid co-treated with Cellulose] results in decreased expression of MIDN mRNA (PMID 36331819)
- [perfluorooctane sulfonic acid co-treated with Cellulose] results in decreased expression of MIEF1 mRNA (PMID 36331819)
- [perfluorooctane sulfonic acid co-treated with Cellulose] results in decreased expression of MIER1 mRNA (PMID 36331819)
- [perfluorooctane sulfonic acid co-treated with Cellulose] results in increased expression of MIF mRNA (PMID 36331819)
- [perfluorooctane sulfonic acid co-treated with Cellulose] results in increased expression of MIGA1 mRNA (PMID 36331819)
- [perfluorooctane sulfonic acid co-treated with Cellulose] results in decreased expression of MIGA2 mRNA (PMID 36331819)
- [perfluorooctane sulfonic acid co-treated with Cellulose] results in increased expression of MINDY4 mRNA (PMID 36331819)
- [perfluorooctane sulfonic acid co-treated with Cellulose] results in decreased expression of MINK1 mRNA (PMID 36331819)
- [perfluorooctane sulfonic acid co-treated with Cellulose] results in increased expression of MINPP1 mRNA (PMID 36331819)
- [perfluorooctane sulfonic acid co-treated with Cellulose] results in increased expression of MIOX mRNA (PMID 36331819)
- [perfluorooctane sulfonic acid co-treated with Cellulose] results in increased expression of MIPEP mRNA (PMID 36331819)
- [perfluorooctane sulfonic acid co-treated with Cellulose] results in decreased expression of MIR22HG mRNA (PMID 36331819)
- [perfluorooctane sulfonic acid co-treated with Cellulose] results in increased expression of MIRT2 mRNA (PMID 36331819)
- [perfluorooctane sulfonic acid co-treated with Cellulose] results in decreased expression of MIS12 mRNA (PMID 36331819)
- [perfluorooctane sulfonic acid co-treated with Cellulose] results in increased expression of MIS18A mRNA (PMID 36331819)
- [perfluorooctane sulfonic acid co-treated with Cellulose] results in increased expression of MISP mRNA (PMID 36331819)
- [perfluorooctane sulfonic acid co-treated with Cellulose] results in decreased expression of MKKS mRNA (PMID 36331819)
- [perfluorooctane sulfonic acid co-treated with Cellulose] results in increased expression of MKNK2 mRNA (PMID 36331819)
- [perfluorooctane sulfonic acid co-treated with Cellulose] results in increased expression of MKRN2OS mRNA (PMID 36331819)
- [perfluorooctane sulfonic acid co-treated with Cellulose] results in decreased expression of MLF2 mRNA (PMID 36331819)
- [perfluorooctane sulfonic acid co-treated with Cellulose] results in increased expression of MLKL mRNA (PMID 36331819)
- [perfluorooctane sulfonic acid co-treated with Cellulose] results in increased expression of MLLT11 mRNA (PMID 36331819)
- [perfluorooctane sulfonic acid co-treated with Cellulose] results in increased expression of MMAB mRNA (PMID 36331819)
- [perfluorooctane sulfonic acid co-treated with Cellulose] results in decreased expression of MMD mRNA (PMID 36331819)
- [perfluorooctane sulfonic acid co-treated with Cellulose] results in decreased expression of MMD2 mRNA (PMID 36331819)
- [perfluorooctane sulfonic acid co-treated with Cellulose] results in increased expression of MMP12 mRNA (PMID 36331819)
- [perfluorooctane sulfonic acid co-treated with Cellulose] results in increased expression of MMP13 mRNA (PMID 36331819)
- [perfluorooctane sulfonic acid co-treated with Cellulose] results in increased expression of MMP2 mRNA (PMID 36331819)
- [perfluorooctane sulfonic acid co-treated with Cellulose] results in increased expression of MMP23 mRNA (PMID 36331819)
- [perfluorooctane sulfonic acid co-treated with Cellulose] results in decreased expression of MN1 mRNA (PMID 36331819)
- [perfluorooctane sulfonic acid co-treated with Cellulose] results in decreased expression of MOB1B mRNA (PMID 36331819)
- [perfluorooctane sulfonic acid co-treated with Cellulose] results in increased expression of MOCOS mRNA (PMID 36331819)
- [perfluorooctane sulfonic acid co-treated with Cellulose] results in increased expression of MOGAT1 mRNA (PMID 36331819)
- [perfluorooctane sulfonic acid co-treated with Cellulose] results in increased expression of MOGAT2 mRNA (PMID 36331819)
- [perfluorooctane sulfonic acid co-treated with Cellulose] results in decreased expression of MOGS mRNA (PMID 36331819)
- [perfluorooctane sulfonic acid co-treated with Cellulose] results in decreased expression of MON1B mRNA (PMID 36331819)
- [perfluorooctane sulfonic acid co-treated with Cellulose] results in decreased expression of MON2 mRNA (PMID 36331819)
- [perfluorooctane sulfonic acid co-treated with Cellulose] results in increased expression of MORN1 mRNA (PMID 36331819)
- [perfluorooctane sulfonic acid co-treated with Cellulose] results in decreased expression of MOSPD3 mRNA (PMID 36331819)
- [perfluorooctane sulfonic acid co-treated with Cellulose] results in decreased expression of MOXD1 mRNA (PMID 36331819)
- [perfluorooctane sulfonic acid co-treated with Cellulose] results in decreased expression of MPDZ mRNA (PMID 36331819)
- [perfluorooctane sulfonic acid co-treated with Cellulose] results in increased expression of MPHOSPH6 mRNA (PMID 36331819)
- [perfluorooctane sulfonic acid co-treated with Cellulose] results in increased expression of MPHOSPH9 mRNA (PMID 36331819)
- [perfluorooctane sulfonic acid co-treated with Cellulose] results in decreased expression of MPND mRNA (PMID 36331819)
- [perfluorooctane sulfonic acid co-treated with Cellulose] results in increased expression of MPP1 mRNA (PMID 36331819)
- [perfluorooctane sulfonic acid co-treated with Cellulose] results in increased expression of MPP3 mRNA (PMID 36331819)
- [perfluorooctane sulfonic acid co-treated with Cellulose] results in decreased expression of MPPE1 mRNA (PMID 36331819)
- [perfluorooctane sulfonic acid co-treated with Cellulose] results in decreased expression of MPRIP mRNA (PMID 36331819)
- [perfluorooctane sulfonic acid co-treated with Cellulose] results in decreased expression of MPST mRNA (PMID 36331819)
- [perfluorooctane sulfonic acid co-treated with Cellulose] results in increased expression of MRAP mRNA (PMID 36331819)
- [perfluorooctane sulfonic acid co-treated with Cellulose] results in decreased expression of MRFAP1 mRNA (PMID 36331819)
- [perfluorooctane sulfonic acid co-treated with Cellulose] results in increased expression of MRI1 mRNA (PMID 36331819)
- [perfluorooctane sulfonic acid co-treated with Cellulose] results in increased expression of MRM3 mRNA (PMID 36331819)
- [perfluorooctane sulfonic acid co-treated with Cellulose] results in increased expression of MROH1 mRNA (PMID 36331819)
- [perfluorooctane sulfonic acid co-treated with Cellulose] results in increased expression of MRPL10 mRNA (PMID 36331819)
- [perfluorooctane sulfonic acid co-treated with Cellulose] results in increased expression of MRPL15 mRNA (PMID 36331819)
- [perfluorooctane sulfonic acid co-treated with Cellulose] results in increased expression of MRPL16 mRNA (PMID 36331819)
- [perfluorooctane sulfonic acid co-treated with Cellulose] results in increased expression of MRPL17 mRNA (PMID 36331819)
- [perfluorooctane sulfonic acid co-treated with Cellulose] results in increased expression of MRPL19 mRNA (PMID 36331819)
- [perfluorooctane sulfonic acid co-treated with Cellulose] results in increased expression of MRPL23 mRNA (PMID 36331819)
- [perfluorooctane sulfonic acid co-treated with Cellulose] results in increased expression of MRPL30 mRNA (PMID 36331819)
- [perfluorooctane sulfonic acid co-treated with Cellulose] results in increased expression of MRPL38 mRNA (PMID 36331819)
- [perfluorooctane sulfonic acid co-treated with Cellulose] results in increased expression of MRPL42 mRNA (PMID 36331819)
- [perfluorooctane sulfonic acid co-treated with Cellulose] results in increased expression of MRPL43 mRNA (PMID 36331819)
- [perfluorooctane sulfonic acid co-treated with Cellulose] results in increased expression of MRPL45 mRNA (PMID 36331819)
- [perfluorooctane sulfonic acid co-treated with Cellulose] results in increased expression of MRPL46 mRNA (PMID 36331819)
- [perfluorooctane sulfonic acid co-treated with Cellulose] results in increased expression of MRPL47 mRNA (PMID 36331819)
- [perfluorooctane sulfonic acid co-treated with Cellulose] results in increased expression of MRPL50 mRNA (PMID 36331819)
- [perfluorooctane sulfonic acid co-treated with Cellulose] results in increased expression of MRPL54 mRNA (PMID 36331819)
- [perfluorooctane sulfonic acid co-treated with Cellulose] results in increased expression of MRPS10 mRNA (PMID 36331819)
- [perfluorooctane sulfonic acid co-treated with Cellulose] results in decreased expression of MRPS12 mRNA (PMID 36331819)
- [perfluorooctane sulfonic acid co-treated with Cellulose] results in increased expression of MRPS14 mRNA (PMID 36331819)
- [perfluorooctane sulfonic acid co-treated with Cellulose] results in increased expression of MRPS17 mRNA (PMID 36331819)
- [perfluorooctane sulfonic acid co-treated with Cellulose] results in increased expression of MRPS18A mRNA (PMID 36331819)
- [perfluorooctane sulfonic acid co-treated with Cellulose] results in increased expression of MRPS18B mRNA (PMID 36331819)
- [perfluorooctane sulfonic acid co-treated with Cellulose] results in increased expression of MRPS2 mRNA (PMID 36331819)
- [perfluorooctane sulfonic acid co-treated with Cellulose] results in increased expression of MRPS21 mRNA (PMID 36331819)
- [perfluorooctane sulfonic acid co-treated with Cellulose] results in increased expression of MRPS27 mRNA (PMID 36331819)
- [perfluorooctane sulfonic acid co-treated with Cellulose] results in increased expression of MRPS28 mRNA (PMID 36331819)
- [perfluorooctane sulfonic acid co-treated with Cellulose] results in increased expression of MRPS30 mRNA (PMID 36331819)
- [perfluorooctane sulfonic acid co-treated with Cellulose] results in increased expression of MRPS34 mRNA (PMID 36331819)
- [perfluorooctane sulfonic acid co-treated with Cellulose] results in increased expression of MRPS35 mRNA (PMID 36331819)
- [perfluorooctane sulfonic acid co-treated with Cellulose] results in increased expression of MRPS36 mRNA (PMID 36331819)
- [perfluorooctane sulfonic acid co-treated with Cellulose] results in increased expression of MRPS5 mRNA (PMID 36331819)
- [perfluorooctane sulfonic acid co-treated with Cellulose] results in increased expression of MRPS6 mRNA (PMID 36331819)
- [perfluorooctane sulfonic acid co-treated with Cellulose] results in increased expression of MRPS7 mRNA (PMID 36331819)
- [perfluorooctane sulfonic acid co-treated with Cellulose] results in increased expression of MRTO4 mRNA (PMID 36331819)
- [perfluorooctane sulfonic acid co-treated with Cellulose] results in increased expression of MS4A4A mRNA (PMID 36331819)
- [perfluorooctane sulfonic acid co-treated with Cellulose] results in increased expression of MS4A4C mRNA (PMID 36331819)
- [perfluorooctane sulfonic acid co-treated with Cellulose] results in increased expression of MS4A6D mRNA (PMID 36331819)
- [perfluorooctane sulfonic acid co-treated with Cellulose] results in decreased expression of MSL1 mRNA (PMID 36331819)
- [perfluorooctane sulfonic acid co-treated with Cellulose] results in decreased expression of MSL2 mRNA (PMID 36331819)
- [perfluorooctane sulfonic acid co-treated with Cellulose] results in increased expression of MSL3L2 mRNA (PMID 36331819)
- [perfluorooctane sulfonic acid co-treated with Cellulose] results in increased expression of MSRA mRNA (PMID 36331819)
- [perfluorooctane sulfonic acid co-treated with Cellulose] results in decreased expression of MSRB1 mRNA (PMID 36331819)
- [perfluorooctane sulfonic acid co-treated with Cellulose] results in increased expression of MSRB2 mRNA (PMID 36331819)
- [perfluorooctane sulfonic acid co-treated with Cellulose] results in increased expression of MSTO1 mRNA (PMID 36331819)
- [perfluorooctane sulfonic acid co-treated with Cellulose] results in increased expression of MT1 mRNA (PMID 36331819)
- [perfluorooctane sulfonic acid co-treated with Cellulose] results in increased expression of MTA1 mRNA (PMID 36331819)
- [perfluorooctane sulfonic acid co-treated with Cellulose] results in increased expression of MTA3 mRNA (PMID 36331819)
- [perfluorooctane sulfonic acid co-treated with Cellulose] results in increased expression of MTAP mRNA (PMID 36331819)
- [perfluorooctane sulfonic acid co-treated with Cellulose] results in decreased expression of MTARC1 mRNA (PMID 36331819)
- [perfluorooctane sulfonic acid co-treated with Cellulose] results in decreased expression of MTCH1 mRNA (PMID 36331819)
- [perfluorooctane sulfonic acid co-treated with Cellulose] results in increased expression of MTERF2 mRNA (PMID 36331819)
- [perfluorooctane sulfonic acid co-treated with Cellulose] results in increased expression of MTERF4 mRNA (PMID 36331819)
- [perfluorooctane sulfonic acid co-treated with Cellulose] results in decreased expression of MTFP1 mRNA (PMID 36331819)
- [perfluorooctane sulfonic acid co-treated with Cellulose] results in increased expression of MTHFD1L mRNA (PMID 36331819)
- [perfluorooctane sulfonic acid co-treated with Cellulose] results in increased expression of MTHFD2 mRNA (PMID 36331819)
- [perfluorooctane sulfonic acid co-treated with Cellulose] results in decreased expression of MTHFR mRNA (PMID 36331819)
- [perfluorooctane sulfonic acid co-treated with Cellulose] results in decreased expression of MTMR1 mRNA (PMID 36331819)
- [perfluorooctane sulfonic acid co-treated with Cellulose] results in increased expression of MTMR11 mRNA (PMID 36331819)
- [perfluorooctane sulfonic acid co-treated with Cellulose] results in decreased expression of MTMR3 mRNA (PMID 36331819)
- [perfluorooctane sulfonic acid co-treated with Cellulose] results in decreased expression of MTMR4 mRNA (PMID 36331819)
- [perfluorooctane sulfonic acid co-treated with Cellulose] results in decreased expression of MTMR9 mRNA (PMID 36331819)
- [perfluorooctane sulfonic acid co-treated with Cellulose] results in decreased expression of MTPN mRNA (PMID 36331819)
- [perfluorooctane sulfonic acid co-treated with Cellulose] results in increased expression of MT-RNR1 mRNA (PMID 36331819)
- [perfluorooctane sulfonic acid co-treated with Cellulose] results in decreased expression of MTTP mRNA (PMID 36331819)
- [perfluorooctane sulfonic acid co-treated with Cellulose] results in decreased expression of MTUS1 mRNA (PMID 36331819)
- [perfluorooctane sulfonic acid co-treated with Cellulose] results in decreased expression of MUG1 mRNA (PMID 36331819)
- [perfluorooctane sulfonic acid co-treated with Cellulose] results in decreased expression of MUG2 mRNA (PMID 36331819)
- [perfluorooctane sulfonic acid co-treated with Cellulose] results in decreased expression of MUP11 mRNA (PMID 36331819)
- [perfluorooctane sulfonic acid co-treated with Cellulose] results in decreased expression of MUP12 mRNA (PMID 36331819)
- [perfluorooctane sulfonic acid co-treated with Cellulose] results in decreased expression of MUP13 mRNA (PMID 36331819)
- [perfluorooctane sulfonic acid co-treated with Cellulose] results in decreased expression of MUP15 mRNA (PMID 36331819)
- [perfluorooctane sulfonic acid co-treated with Cellulose] results in decreased expression of MUP16 mRNA (PMID 36331819)
- [perfluorooctane sulfonic acid co-treated with Cellulose] results in decreased expression of MUP17 mRNA (PMID 36331819)
- [perfluorooctane sulfonic acid co-treated with Cellulose] results in decreased expression of MUP18 mRNA (PMID 36331819)
- [perfluorooctane sulfonic acid co-treated with Cellulose] results in decreased expression of MUP2 mRNA (PMID 36331819)
- [perfluorooctane sulfonic acid co-treated with Cellulose] results in decreased expression of MUP21 mRNA (PMID 36331819)
- [perfluorooctane sulfonic acid co-treated with Cellulose] results in decreased expression of MUP3 mRNA (PMID 36331819)
- [perfluorooctane sulfonic acid co-treated with Cellulose] results in increased expression of MUP6 mRNA (PMID 36331819)
- [perfluorooctane sulfonic acid co-treated with Cellulose] results in decreased expression of MUP7 mRNA (PMID 36331819)
- [perfluorooctane sulfonic acid co-treated with Cellulose] results in decreased expression of MUP9 mRNA (PMID 36331819)
- [perfluorooctane sulfonic acid co-treated with Cellulose] results in decreased expression of MUP-PS12 mRNA (PMID 36331819)
- [perfluorooctane sulfonic acid co-treated with Cellulose] results in decreased expression of MUP-PS13 mRNA (PMID 36331819)
- [perfluorooctane sulfonic acid co-treated with Cellulose] results in decreased expression of MUP-PS6 mRNA (PMID 36331819)
- [perfluorooctane sulfonic acid co-treated with Cellulose] results in decreased expression of MUP-PS7 mRNA (PMID 36331819)
- [perfluorooctane sulfonic acid co-treated with Cellulose] results in decreased expression of MUP-PS8 mRNA (PMID 36331819)
- [perfluorooctane sulfonic acid co-treated with Cellulose] results in increased expression of MVB12B mRNA (PMID 36331819)
- [perfluorooctane sulfonic acid co-treated with Cellulose] results in increased expression of MVP mRNA (PMID 36331819)
- [perfluorooctane sulfonic acid co-treated with Cellulose] results in decreased expression of MXD1 mRNA (PMID 36331819)
- [perfluorooctane sulfonic acid co-treated with Cellulose] results in decreased expression of MXD4 mRNA (PMID 36331819)
- [perfluorooctane sulfonic acid co-treated with Cellulose] results in increased expression of MYADM mRNA (PMID 36331819)
- [perfluorooctane sulfonic acid co-treated with Cellulose] results in increased expression of MYBBP1A mRNA (PMID 36331819)
- [perfluorooctane sulfonic acid co-treated with Cellulose] results in increased expression of MYC mRNA (PMID 36331819)
- [perfluorooctane sulfonic acid co-treated with Cellulose] results in decreased expression of MYCN mRNA (PMID 36331819)
